Text mining of the figure suggests these Homo sapiens genes: HIF1A, FN1, VIM, ACTA2, COL1A1

Caption: Redox-sensitive transcription factor networks and epigenetic control of the EndMT gene program. Integrated schematic illustrating how oxidative stress, inflammatory cytokines, and hypoxia converge on redox-sensitive transcription factor networks to regulate endothelial-to-mesenchymal transition (EndMT). Upstream vascular stressors, including aging and hypertension, promote initiator signals such as inflammation and hypoxia, which are ① amplified by mitochondrial reactive oxygen species (mito-ROS) and NADPH oxidase (NOX)-derived ROS. These redox cues activate interconnected transcriptional pathways, including ② the transforming growth factor-β (TGF-β)/Smad pathway, and ③ the nuclear factor kappa-B (NF-κB) and hypoxia-inducible factor-1α (HIF-1α) pathways, with extensive crosstalk between signaling modules. Reactive oxygen species (ROS) regulate cysteine oxidation–dependent signaling events that modulate Smad2/3 activation and downstream transcriptional responses. Concurrently, ④ nitric oxide (NO)–cyclic guanosine monophosphate/protein kinase G (cGMP/PKG) signaling provides an opposing regulatory axis, while epigenetic remodeling processes such as histone modification and ubiquitination stabilize EndMT-associated transcriptional programs. The coordinated action of these pathways drives expression of mesenchymal genes (ACTA2/α-SMA, FN1, COL1A1, VIM), promoting extracellular matrix (ECM) remodeling, migration, fibrosis, and partial EndMT phenotypes. The hierarchical framework depicted at the top highlights the progression from upstream risk factors to initiators, amplifiers, EndMT activation, and downstream outcomes, including vascular dysfunction and cognitive decline. EndMT, endothelial-to-mesenchymal transition; ROS, reactive oxygen species; mito-ROS, mitochondrial reactive oxygen species; NOX, NADPH oxidase; TGF-β, transforming growth factor-beta; Smad, small mothers against decapentaplegic proteins; NF-κB, nuclear factor kappa-B; HIF-1α, hypoxia-inducible factor-1 alpha; NO, nitric oxide; cGMP, cyclic guanosine monophosphate; PKG, protein kinase G; ECM, extracellular matrix; ACTA2/α-SMA, alpha-smooth muscle actin; FN1, fibronectin 1; COL1A1, collagen type I alpha 1 chain; VIM, vimentin
Paper: EndMT in vascular cognitive impairment and dementia: mechanisms, evidence gaps, and therapeutic opportunities. Juhyun Song, et al. Mol Med. 2026;32(NA). PMC13285285, F2
Pathway figure: Redox-sensitive transcription factor networks and epigenetic control of the EndMT gene program
